Candidate Homo sapiens genes, from OCR of the figure and alias matching: C4B, C2, C3, CS
Candidate Mus musculus genes, from OCR of the figure and alias matching: C4b, C2, C3, cab, Cs

Caption: Overview of the three main complement activation pathways including the (A) classical pathway, (B) lectin pathway and (C) alternative pathway. All three pathways converge at the cleavage of C3. Unlike the classical or lectin pathway, the alternative pathway is continuously active at low levels due to spontaneous hydrolysis of C3 thioester and utilises a distinct C3 convertase comprised of C3b and a cleaved fragment of plasma protein Factor B. When C3b is bound to a pathogen surface, Factor B binds and is cleaved by plasma protein Factor D, resulting in C3bBb (C3 convertase). Complement may also be activated via the coagulation cascade pathway (tissue damage) Factor XIIa, which upregulates C1 in the classical pathway, or via inducible serine proteases and proteins (thrombin, plasmin) activated by macrophages.148 Created with BioRender.com
Paper: The insider's perspective: The intracellular complosome and immune cell dynamics in cancer. Alexandra Bennion, et al. Clin Transl Med. 2026 Feb;16(2). PMC12922784, F1
Pathway figure: Three main complement activation pathways including the (A) classical pathway, (B) lectin pathway and (C) alternative pathway
